An enzyme

Reaction
formyl-CoA + H2O = CoA + formate

Reactions in KEGG
Formyl-CoA + H2O <=> CoA + Formate (R00521)

Substrates
formyl-CoA; H2O

Products
CoA; formate

Pathways
Glyoxylate and dicarboxylate metabolism (map00630)
Metabolic pathways (map01100)

Name of this enzyme: formyl-CoA hydrolase
EC 3.1.2.10
Class: Hydrolases > Acting on ester bonds > Thioester hydrolases
Systematic name: formyl-CoA hydrolase
Also called: formyl coenzyme A hydrolase

History
EC 3.1.2.10 created 1965

References
SLY WS and STADTMAN ER. FORMATE METABOLISM. I. FORMYL COENZYME A, AN INTERMEDIATE IN THE FORMATE-DEPENDENT DECOMPOSITION OF ACETYL PHOSPHATE IN CLOSTRIDIUM KLUYVERI. J Biol Chem 238:2632-8 (1963) PMID:14063284
